Pathway: glycosylphosphatidylinositol-anchor biosynthesis
Organism: Gibberella zeae (strain ATCC MYA-4620 / CBS 123657 / FGSC 9075 / NRRL 31084 / PH-1) (Wheat head blight fungus) (Fusarium graminearum)

Class: Glycolipid biosynthesis

Member: GPI mannosyltransferase 3, gene GPI10, UniProt Q4IB63, EC 2.4.1.-
  Location: Endoplasmic reticulum membrane; Multi-pass membrane protein
  Function: Mannosyltransferase involved in glycosylphosphatidylinositol-anchor biosynthesis. Transfers the third mannose to Man2-GlcN-acyl-PI during GPI precursor assembly (By similarity).
Member: Glycosylphosphatidylinositol anchor biosynthesis protein 11, gene GPI11, UniProt Q4HXT5
  Location: Endoplasmic reticulum membrane; Multi-pass membrane protein
  Function: Acts in the GPI biosynthetic pathway between GlcNAc-PI synthesis and GPI transfer to protein.
Member: GPI mannosyltransferase 1, gene GPI14, UniProt Q4I073, EC 2.4.1.-
  Location: Endoplasmic reticulum membrane; Multi-pass membrane protein
  Function: Mannosyltransferase involved in glycosylphosphatidylinositol-anchor biosynthesis. Transfers the first alpha-1,4-mannose to GlcN-acyl-PI during GPI precursor assembly. Required for cell wall integrity (By similarity).
Member: GPI mannosyltransferase 2, gene GPI18, UniProt Q4I0K3, EC 2.4.1.-
  Location: Endoplasmic reticulum membrane; Multi-pass membrane protein
  Function: Mannosyltransferase involved in glycosylphosphatidylinositol-anchor biosynthesis. Transfers the second mannose to the glycosylphosphatidylinositol during GPI precursor assembly (By similarity).
Member: GPI-anchored wall transfer protein 1, gene GWT1, UniProt Q4IQ08, EC 2.3.-.-
  Location: Endoplasmic reticulum membrane; Multi-pass membrane protein
  Function: Probable acetyltransferase, which acetylates the inositol ring of phosphatidylinositol during biosynthesis of GPI-anchor.
Member: GPI ethanolamine phosphate transferase 1, gene MCD4, UniProt Q4ILH3, EC 2.-.-.-
  Location: Endoplasmic reticulum membrane; Multi-pass membrane protein
  Function: Ethanolamine phosphate transferase involved in glycosylphosphatidylinositol-anchor biosynthesis. Transfers ethanolamine phosphate to the first alpha-1,4-linked mannose of the glycosylphosphatidylinositol precursor of GPI-anchor (By similarity).
Member: Protein PBN1, gene PBN1, UniProt Q4IBD0
  Location: Endoplasmic reticulum membrane; Single-pass type III membrane protein
  Function: Required for proper folding and/or the stability of a subset of proteins in the endoplasmic reticulum. Component of glycosylphosphatidylinositol-mannosyltransferase 1 which transfers the first of the 4 mannoses in the GPI-anchor precursors during GPI-anchor biosynthesis. Probably acts by stabilizing the mannosyltransferase GPI14 (By similarity).
Member: GPI mannosyltransferase 4, gene SMP3, UniProt Q4I785, EC 2.4.1.-
  Location: Endoplasmic reticulum membrane; Multi-pass membrane protein
  Function: Alpha-1,2-mannosyltransferase involved in glycosylphosphatidylinositol-anchor biosynthesis. Transfers a fourth mannose to trimannosyl-GPIs during GPI precursor assembly. The presence of a fourth mannose in GPI is essential in fungi (By similarity).
